Organism: Homo sapiens

## Subunits
Guanine nucleotide-binding protein subunit alpha-12 (GNA12, UniProt Q5PPR5). Guanine nucleotide-binding proteins (G proteins) are involved as modulators or transducers in various transmembrane signaling systems. May play a role in the control of cell migration through the TOR signaling cascade.
Integrin alpha-V (ITGAV, UniProt P06756). The alpha-V (ITGAV) integrins are receptors for vitronectin, cytotactin, fibronectin, fibrinogen, laminin, matrix metalloproteinase-2, osteopontin, osteomodulin, prothrombin, thrombospondin and vWF. They recognize the sequence R-G-D in a wide array of ligands. In case of HIV-1 infection, the interaction with extracellular viral Tat protein seems to enhance angiogenesis in Kaposi's sarcoma lesions.
P2Y purinoceptor 2 (P2RY2, UniProt P41231). Receptor for ATP and UTP coupled to G-proteins that activate a phosphatidylinositol-calcium second messenger system. The affinity range is UTP = ATP > ATP-gamma-S >> 2-methylthio-ATP = ADP

Enzyme or complex: ITGAV-P2RY2-GNA12 complex